# Esketamine Action Pathway (SMP0126267)

Organism: Homo sapiens
Category: Metabolite Pathway / Drug Action

## Summary
Esketamine, known by the brand name Spravato, is a NMDA receptor antagonist used for treatment-resistant depression. It is nasal sprayand the s-enantiomer of Ketamine. It is considered a central nervous system depressant agent that can causes sedation, dizziness, lethargy, and it can impair judgment, thinking, reaction speed, and motor skills. It also has side effects on cardiac electrophysiology, blood pressure, and cognition. Esketamine non-selectively and non-competively antagonized the N-methyl-D-aspartate (NMDA) receptor. The exact mechanism by which esketamine acts as an anti-depressant is unknown. The primary metabolite of esketamine, noresketamine, also shows antagonism of the NMDA receptor with a weaker affinity.

## Proteins
Glutamate [NMDA] receptor subunit epsilon-1 (GRIN2A, Q12879); Glutamate [NMDA] receptor subunit epsilon-2 (GRIN2B, Q13224); Glutamate [NMDA] receptor subunit 3A (GRIN3A, Q8TCU5); Vesicular glutamate transporter 3 (SLC17A8, Q8NDX2); Voltage-dependent P/Q-type calcium channel subunit alpha-1A (CACNA1A, O00555); Glutaminase kidney isoform, mitochondrial (GLS, O94925)

## Compounds and other labels in the diagram
Ammonia; Calcium; L-Glutamic acid; L-Glutamine; Water

## References
PMID 29392371, PMID 28759464, PMID 26385066, PMID 29126136, PMID 21499247, PMID 23933819, PMID 24504326, PMID 25864721, PMID 8406025, PMID 7679115, PMID 9037519, PMID 16625196